Ligand: Cd5
Organism: Rattus norvegicus
Protein name: T-cell surface glycoprotein CD5

Receptors in cell-cell communication lists:
- Cd5 (T-cell surface glycoprotein CD5): listed by ConnectomeDB2025; PMID 20952682